2-deoxyribose 1-phosphate
Homo sapiens, Comparative Toxicogenomics Database, MeSH C031302

Interactions in context:
- TYMP protein results in increased abundance of 2-deoxyribose 1-phosphate (PMID 11103787)
